A drug

Properties:
Formula: C6H12O6
Exact mass: 180.0634
Mol weight: 180.16

Efficacy:
Supplement (vitamin B)

Name of this drug: Inositol (NF)
KEGG drug D08079
Also called: Inosital (TN)

Classification:
Anatomical Therapeutic Chemical (ATC) classification > A ALIMENTARY TRACT AND METABOLISM > A11 VITAMINS > A11H OTHER PLAIN VITAMIN PREPARATIONS > A11HA Other plain vitamin preparations > A11HA07 Inositol
Risk category of Japanese OTC drugs > Third-class OTC drugs > Inorganic and organic chemicals > Inositol

Comment:
To increase survival and prevent the need for surgical intervention in late stage retinopathy of prematurity (ROP)
Same as: C00137
ATC code: A11HA07

Cross-references:
CAS: 87-89-8
PubChem: 96024769
ChEBI: 17268
PDB-CCD: INS[PDBj]
LigandBox: D08079
J-GLOBAL: J4.282J
